Type: complex
Organism: Homo sapiens

Curated causal relations that act on it:
SKA complex (complex: SKA3, SKA2, SKA1) up-regulates the activity of [this complex] by relocalization.
  Evidence (PMID 22483620; in vitro): The Ska complex is an essential mitotic component required for accurate cell division in human cells. It is composed of three subunits that function together to establish stable kinetochore-microtubule interactions in concert with the Ndc80 network.  We discuss how this symmetric architecture might complement and stabilize the Ndc80-microtubule attachments

SUGT1 (Protein SGT1 homolog) up-regulates the activity of [this complex] by relocalization.
  Evidence (PMID 22869522; Homo sapiens, HeLa cell): Here we identify Sgt1, a cochaperone for Hsp90, as a novel Plk1 substrate during mitosis This phosphorylation event enhances the association of the Hsp90-Sgt1 chaperone with the MIS12 complex to stabilize this complex at the kinetochores and thus coordinates the recruitment of the [this complex] to form efficient microtubule-binding sites.

NDC80 (Kinetochore protein NDC80 homolog) is a component of [this complex].
  Evidence (PMID 27881301): Kinetochores, multisubunit protein assemblies, connect chromosomes to spindle microtubules to promote chromosome segregation. The 10-subunit KMN assembly (comprising KNL1, MIS12, and NDC80 complexes, designated KNL1C, MIS12C, and NDC80C) binds microtubules and regulates mitotic checkpoint function through NDC80C and KNL1C, respectively.  NDC80C contains the NDC80, NUF2, SPC24, and SPC25 subunits

NUF2 (Kinetochore protein Nuf2) is a component of [this complex].
  Evidence (PMID 27881301): Kinetochores, multisubunit protein assemblies, connect chromosomes to spindle microtubules to promote chromosome segregation. The 10-subunit KMN assembly (comprising KNL1, MIS12, and NDC80 complexes, designated KNL1C, MIS12C, and NDC80C) binds microtubules and regulates mitotic checkpoint function through NDC80C and KNL1C, respectively.  NDC80C contains the NDC80, NUF2, SPC24, and SPC25 subunits

SPC24 (Kinetochore protein Spc24) is a component of [this complex].
  Evidence (PMID 27881301): Kinetochores, multisubunit protein assemblies, connect chromosomes to spindle microtubules to promote chromosome segregation. The 10-subunit KMN assembly (comprising KNL1, MIS12, and NDC80 complexes, designated KNL1C, MIS12C, and NDC80C) binds microtubules and regulates mitotic checkpoint function through NDC80C and KNL1C, respectively.  NDC80C contains the NDC80, NUF2, SPC24, and SPC25 subunits

SPC25 (Kinetochore protein Spc25) is a component of [this complex].
  Evidence (PMID 27881301): Kinetochores, multisubunit protein assemblies, connect chromosomes to spindle microtubules to promote chromosome segregation. The 10-subunit KMN assembly (comprising KNL1, MIS12, and NDC80 complexes, designated KNL1C, MIS12C, and NDC80C) binds microtubules and regulates mitotic checkpoint function through NDC80C and KNL1C, respectively.  NDC80C contains the NDC80, NUF2, SPC24, and SPC25 subunits

Regulated entity: Ndc80 complex
Identifier: SIGNOR-C361
Members: NDC80, SPC24, NUF2, SPC25